Regulon: metR regulon
Species: Escherichia coli str. K-12 substr. MG1655
Database: Abasy Atlas
Regulator gene: b3828, DNA-binding transcriptional dual regulator MetR

Activated targets (3):
- metH (b4019), cobalamin-dependent methionine synthase: weak evidence
- hmp (b2552), nitric oxide dioxygenase: strong evidence
- metE (b3829), cobalamin-independent homocysteine transmethylase: strong evidence

Repressed targets (1):
- metR (b3828), MetR: strong evidence

Targets with both effects (1):
- glyA (b2551), serine hydroxymethyltransferase: strong evidence
